BRCA1 (breast cancer 1, early onset)
Signalling relations curated in SPIKE. Organism: Homo sapiens.

- Member of: BRCA1-BARD1-BACH1 (complex); UIMCI-BRCA1-BARD1 (complex); BRCC (complex); BRCA1-BARD1 (complex); Abraxas-BRCA1 (complex); RBBP8-BRCA1 (complex); CTBP-CTIP-BRCA1 (complex); BECC (complex); BASC (complex); BRCA1-ABL1 (complex); BRCA1-PALB2-BRCA2 (complex)
- Upstream: E2F1 activates (+) BRCA1 by transcription regulation. Generated from Curie catalysis cre913 and reaction (re913) [Yang 2008, PMID 18660752] [Calzone 2008, PMID 18319725]
- Upstream: E2F4 activates (+) BRCA1 by transcription regulation. CDTYPE:UNKNOWN_TRANSITION
CELLDESIGNER_TYPE: TRANSCRIPTIONGenerated from Curie catalysis cre1093 and reaction () [Calzone 2008, PMID 18319725]
- Upstream: CDK1 activates (+) BRCA1 by phosphorylation [Johnson 2011, PMID 21706030]
- Upstream: E2F6 inhibits (-) BRCA1 by transcription regulation. Generated from Curie catalysis cre995 and reaction () [Calzone 2008, PMID 18319725] [Oberley 2003, PMID 12909625]
- Upstream: ccnb1:cdk1 activates (+) BRCA1 by phosphorylation [Johnson 2009, PMID 19683496]
- Upstream: CycB-Cdc2 activates (+) BRCA1 by phosphorylation [Johnson 2009, PMID 19683496]
- Upstream: CycA-Cdk2 activates (+) BRCA1 by phosphorylation [Branzei 2008, PMID 18285803]
- Upstream: MIR182 inhibits (-) BRCA1 by mrna stability [Wan 2011, PMID 21741842] [ 0, PMID 21195000]
- Upstream: AURKA activates (+) BRCA1 by phosphorylation [Ouchi 2004, PMID 14990569]
- Upstream: MTA1 inhibits (-) BRCA1 by transcription regulation [Molli 2008, PMID 17922032]
- Upstream: ATRIP activates (+) BRCA1 by physical interaction [Venere 2007, PMID 17616665]
- Upstream: ATR regulates (effect not stated) BRCA1 by phosphorylation. QIN [Mu 2007, PMID 17478428]
- Upstream: ATM activates (+) BRCA1 by phosphorylation [Gatei 2001, PMID 11278964] [Cortez 1999, PMID 10550055]
- Upstream: LMO4 inhibits (-) BRCA1 by physical interaction [Sum EY 2002, PMID 11751867]
- Upstream: RBBP8 inhibits (-) BRCA1 by physical interaction. RBBP8 is CtIP [Yu X 1998, PMID 9738006]
- Upstream: CycD-Cdk4 regulates (effect not stated) BRCA1 by phosphorylation [Kehn 2007, PMID 17334399]
- Upstream: ELAVL1 inhibits (-) BRCA1 by translational regulation [Saunus 2008, PMID 19010922]
- Upstream: EZH2 inhibits (-) BRCA1 by transcription regulation [Chi 2010, PMID 20574448]
- Upstream: ATM inhibits (-) the regulation of ABL1 by BRCA1 by phosphorylation, acting on BRCA1 [Yang 2003, PMID 12919958]
- Upstream: ZNF350 regulates (effect not stated) BRCA1 by physical interaction [Zheng L 2000, PMID 11090615]
- Upstream: ATR activates (+) BRCA1 by phosphorylation [Mu 2007, PMID 17478428] [Foray N 2003, PMID 12773400] [Krum 2010, PMID 20936109]
- Upstream: MCPH1 activates (+) BRCA1 [Xu 2004, PMID 15220350]
- Upstream: CHEK2 activates (+) BRCA1 by phosphorylation [Lee 2000, PMID 10724175]
- Upstream: BABAM1 activates (+) BRCA1 by physical interaction [Feng 2009, PMID 19261748] [Wang 2009, PMID 19261749]
- Upstream: PIAS1 activates (+) BRCA1 by sumoylation [Morris 2009, PMID 20016594]
- Upstream: BARD1 activates (+) BRCA1 by physical interaction [Greenberg 2008, PMID 18369654]
- Upstream: UBE2D3 activates (+) BRCA1 by physical interaction [Greenberg 2008, PMID 18369654]
- Upstream: PIAS4 activates (+) BRCA1 by sumoylation [Tang 2010, PMID 21113239]
- Downstream: BRCA1 inhibits (-) Tubulin gamma by ubiquitination. Ubiquitination of gamma-tubulin inhibits its ability to nucleate microtubules and also disrupts the anchoring of c-tubulin to the centrosome [Hubert 2011, PMID 21951856]
- Downstream: BRCA1 activates (+) PALB2 by physical interaction [Zhang 2009, PMID 19268590]
- Downstream: BRCA1 activates (+) SOX2 by transcription regulation [Kondo 2004, PMID 15574597]
- Downstream: BRCA1 activates (+) GADD45A by transcription regulation [Andersen 2005, PMID 15650754] [Chen 1999, PMID 10528224]
- Downstream: BRCA1 activates (+) the regulation of NQO1 by NFE2L2 by transcription regulation, acting on NFE2L2 [Bae 2004, PMID 15520196]
- Downstream: BRCA1 inhibits (-) RBBP8 by transcription regulation [Sartori 2007, PMID 17965729]
- Downstream: BRCA1 activates (+) RBBP8 by ubiquitination [Greenberg 2008, PMID 18369654]
- Downstream: BRCA1 inhibits (-) ABL1 by physical interaction [Yang 2003, PMID 12919958]
- Interacts with: BAP1 (IP) [PMID 9528852, 16713569]; ATF1 (IP) [PMID 16713569]; PPP1CA (IP) [PMID 17511879]; MED1 (IP) [PMID 16713569]; RAD23B [PMID 16712842]; RAD51 (IP) [PMID 16713569]; ATRIP (IP) [PMID 17616665]; ABRAXAS1 [PMID 17525340, 17643121]; CCNB1 (IP) [PMID 16713569]; CCNA2 (IP) [PMID 16713569]; CCNE1 (IP) [PMID 17525332]; CDS1 (IP) [PMID 16713569]; CDK2 (IP) [PMID 16713569]; CDK4 (IP) [PMID 16713569]; CDK1 (IP) [PMID 16713569]; POLR2B (IP) [PMID 15886201]; POLR2A (IP) [PMID 16713569]; POLR2K (IP) [PMID 16713569]; PIK3R1 [PMID 17474147]; Importin alpha [PMID 8955125]; ORC3 (IP) [PMID 17525332]; CHEK1 (IP) [PMID 11836499]; TADA3 (Y2H) [PMID 17145710]; CHEK2 (IP) [PMID 16713569]; USF2 (IP) [PMID 16713569]
- Interacts with: UBE2D3 (IP) [PMID 16713569]; UBE2L3 (IP) [PMID 16713569]; XRCC1 (IP) [PMID 16713569]; VCP (IP) [PMID 16713569]; ELK1 (IP) [PMID 16713569]; SMC1A (IP) [PMID 11877377, 16713569]; TRRAP (Y2H) [PMID 16260778, 17145710]; GFI1B (IP) [PMID 16713569]; BRAP (IP) [PMID 9497340, 16713569]; E2F4 (IP) [PMID 16713569]; E2F1 (IP) [PMID 16713569]; SWI/SNF (IP) [PMID 19234488]; SUPT3H (Y2H) [PMID 17145710]; MDC1 [PMID 12607005]; ZNF350 (IP) [PMID 11090615, 14519192, 16713569]; ESR1 (IP) [PMID 11244506, 15674350, 16713569]; EP300 (IP) [PMID 16713569]; RBBP7 (IP) [PMID 16713569]; RBBP8 (IP) [PMID 9811458, 16713569, 19442256]; RB1 (IP) [PMID 16713569]; RBBP4 (IP) [PMID 16713569]; CTBP1 (IP) [PMID 16713569]; CTBP2 (IP) [PMID 16713569]; JUND (IP) [PMID 16713569]; JUN (IP) [PMID 16713569]
- Interacts with: JUNB (IP) [PMID 16713569]; JAK1 (IP) [PMID 11163768, 16713569]; JAK2 (IP) [PMID 11163768, 16713569]; RELA (IP) [PMID 16713569]; RFC1 (IP) [PMID 16713569]; CSNK2B (IP) [PMID 16713569]; CSNK2A1 (IP) [PMID 16713569]; BRIP1 (IP) [PMID 14576432, 16713569, 18369654]; KPNA2 (Y2H) [PMID 9497340, 17145710]; KPNA1 (IP) [PMID 8955125, 16713569]; UBE2J1 (Y2H) [PMID 19690564]; CREBBP (IP) [PMID 16713569]; CREB1 (IP) [PMID 9926942, 16713569]; LMO4 (IP) [PMID 16713569]; DHX9 (IP) [PMID 16713569]; DBP [PMID 15140983]; CLSPN (IP) [PMID 16713569]; TUBG1 (IP) [PMID 16713569, 17171639]; TP53 (IP) [PMID 9926942, 16713569]; ANTXR1 (IP) [PMID 16713569]; UIMC1 [PMID 17525340, 17525341]; TAF9 (Y2H) [PMID 17145710]; TAF10 (Y2H) [PMID 17145710]; MSH2 (IP) [PMID 10783165, 11498787, 16713569]; STAT1 (IP) [PMID 16713569]
- Interacts with: STAT3 (IP) [PMID 16713569]; STAT5A (IP) [PMID 16713569]; BCORL1 (IP) [PMID 17697391]; SMARCA2 (Y2H) [PMID 15034933]; SMARCA4 (IP) [PMID 10943845, 15034933, 16713569]; SP1 (IP) [PMID 16713569]; BARD1 (IP) [PMID 11573085, 16713569]; NELFB (IP) [PMID 11739404, 16713569]; MAP3K3 (IP) [PMID 16713569]; ACACA (IP) [PMID 12360400, 16326698, 16713569]; AR (IP) [PMID 11085509, 16713569]; KAT2A (Y2H) [PMID 17145710]; CCNA1 (IP) [PMID 16713569]; NMI (IP) [PMID 16713569]; FLNA (IP) [PMID 16713569, 20305393, 22051193]; RNF8 [PMID 18001825]; FANCD2 (IP) [PMID 11239454, 16713569]; FANCA (IP) [PMID 12354784, 16713569]; ATR (IP) [PMID 16713569]; BABAM2 (IP) [PMID 14636569]; NFYA (IP) [PMID 16713569]; NFKB1 (IP) [PMID 16713569]; RAD50 (IP) [PMID 16713569]; MYC (IP) [PMID 11916966, 16713569]; NCK1 [PMID 17474147]
- Interacts with: HDAC2 (IP) [PMID 10220405, 16713569]; HDAC1 (IP) [PMID 10220405, 16713569]; H2AX (Y2H) [PMID 12419185, 17145710]; H4C15 (IP) [PMID 16628214]; MSH6 (Y2H) [PMID 17145710]; BRCA1 (IP) [PMID 8944023]; BRCA1 (IP) [PMID 8944023]; BRCA2 (IP) [PMID 9774970, 16713569]; CCND1 (IP) [PMID 16713569, 17334399]